beta-BHC (cpd04307) in ModelSEED biochemistry

formula C6H6Cl6, charge 0, mass 288.0; SMILES Cl[C@H]1[C@H](Cl)[C@@H](Cl)[C@H](Cl)[C@@H](Cl)[C@@H]1Cl; InChIKey JLYXXMFPNIAWKQ-CDRYSYESSA-N

Synonyms: beta-1,2,3,4,5,6-Hexachlorocyclohexane; beta-Hexachlorocyclohexane; beta-Lindane

KEGG C06988

Consumed in:
- beta-BHC <=> 2 Cl- + 3,4,5,6-Tetrachlorocyclohexene (rxn03822)
- H2O + beta-BHC <=> H+ + Cl- + beta-2,3,4,5,6-Pentachlorocyclohexanol (rxn07484, EC 3.8.1.5)